Pathway figure: Evaluating and responding to mitochondrial dysfunction: The UPRmt and beyond
Paper: Evaluating and responding to mitochondrial dysfunction: The UPRmt and beyond. Cole M. Haynes, et al. Trends Cell Biol. ;23(7):311-318. PMC3700555, F1

Caption: An illustration of the signaling mechanism that regulates the induction of the mitochondrial unfolded protein response (UPRmt) as elucidated in C. elegans. The UPRmt is activated during mitochondrial dysfunction or stress resulting in the transcriptional up-regulation of protective genes including mitochondrial chaperones and proteases, those involved in reactive oxygen species (ROS) detoxification, the glycolysis pathway and the mitochondrial protein import machinery. The cell determines mitochondrial function and when it is appropriate to induce the UPRmt by monitoring the mitochondrial protein import efficiency of the transcription factor ATFS-1. In the absence of mitochondrial stress, ATFS-1 is translated and efficiently imported into mitochondria via a mitochondrial targeting sequence (MTS), where ATFS-1 is degraded by the Lon protease. However, during mitochondrial dysfunction, general protein import efficiency is reduced allowing a percentage of ATFS-1 to accumulate in the cytosol. Because ATFS-1 also has a nuclear localization sequence (NLS), it then traffics to the nucleus where it induces the UPRmt. Mitochondrial import efficiency can be impaired or reduced by a number of conditions including mitochondrial chaperone depletion or respiratory chain dysfunction. Additionally, import can be slowed by peptide efflux via the ABC transporter HAF-1, which occurs when the mitochondrial chaperone (green) capacity is exceeded by unfolded proteins (dashed lines); all of which result in UPRmt induction to maintain organelle homeostasis.
